# exsA regulon

Organism: Pseudomonas aeruginosa PAO1
Source: Abasy Atlas

Activated targets (20):
- pscJ (PA1723), type III export protein PscJ: strong evidence
- pscK (PA1724), type III export protein PscK: strong evidence
- pscH (PA1721), type III export protein PscH: strong evidence
- pscI (PA1722), type III export protein PscI: strong evidence
- pscL (PA1725), type III secretion system protein: strong evidence
- pscB (PA1715), type III export apparatus protein: strong evidence
- pscC (PA1716), type III secretion outer membrane protein PscC: strong evidence
- pscF (PA1719), type III export protein PscF: strong evidence
- pscG (PA1720), type III export protein PscG: strong evidence
- pscD (PA1717), type III export protein PscD: strong evidence
- pscE (PA1718), type III export protein PscE: strong evidence
- exsD (PA1714), ExsD protein: strong evidence
- exsE (PA1711), ExsE protein: strong evidence
- exsB (PA1712), exoenzyme S synthesis protein B: strong evidence
- exsC (PA1710), exoenzyme S synthesis protein C: strong evidence
- exsA (PA1713), transcriptional regulator ExsA: strong evidence
- PA3843: strong evidence
- orf1 (PA3842), chaperone: strong evidence
- exoT (PA0044), exoenzyme T: strong evidence
- exoS (PA3841), exoenzyme S: strong evidence

Targets with no stated sign (8):
- PA0456, cold-shock protein: strong evidence
- pqsD (PA0999), 3-oxoacyl-ACP synthase: strong evidence
- pqsE (PA1000), quinolone signal response protein: strong evidence
- pqsA (PA0996), coenzyme A ligase: strong evidence
- pqsB (PA0997), PqsB protein: strong evidence
- pqsC (PA0998), PqsC protein: strong evidence
- surA (PA0594), peptidyl-prolyl cis-trans isomerase SurA: strong evidence
- PA2004, hypothetical protein: strong evidence

Regulator gene: PA1713, exoenzyme S transcriptional regulator ExsA
